Pathway figure: Key therapeutic targets in the PI3K/Akt and MAPK pathways together with pharmacological agents inhibiting members of these signaling cascades
Paper: The Akt signaling pathway. SubbaRao V Madhunapantula, et al. Cancer Biol Ther. 2011 Dec 15;12(12):1032-1049. PMC3335938, Figure 1
Possible Homo sapiens genes, matched automatically to the figure's text: PTEN, PI3, AKT3, MDM2, MTOR, WEE1, BAD, CCND1

Caption: Schematic representation of key therapeutic targets in the PI3K/Akt and MAPK pathways together with pharmacological agents inhibiting members of these signaling cascades. Shown are the key therapeutic targets regulating melanoma development. Whereas PI3K/Akt3 pathway involved in cell survival and apoptosis regulation, MAPK pathway is implicated in cell proliferation. Targeting members of these signaling cascades using pharmacological agents has been shown to inhibit melanoma tumor development. Pharmacological agents inhibiting PI3K/Akt signaling; perifosine, 17-AAG, CCI-779 and RAD-001 have been evaluated in clinical trials. Vemurafenib and sorafenib targeting MAPK are also being evaluated in various clinical trials for inhibiting melanomas.
